L-glutamate degradation I (MetaCyc pathway)

1 reaction in ModelSEED biochemistry, ordered through shared intermediates.

1. H2O + NAD + L-Glutamate <=> NADH + NH3 + 2-Oxoglutarate + H+
  L-glutamate:NAD+ oxidoreductase (deaminating), rxn00182; EC 1.4.1.2, 1.4.1.3, 1.4.1.4; dG'0 8.2 +/- 1.5 kcal/mol (openTECR)

Classes: L-glutamate Biosynthesis; L-alanine Degradation; 4-Aminobutanoate Degradation; L-glutamine Biosynthesis; L-Ornithine Biosynthesis; Fermentation to Propanoate; Fermentation to Butanoate; L-glutamate Degradation; Fermentation to Acetate; Other Amino Acid Biosynthesis; Fermentation to Short-Chain Fatty Acids; Amine and Polyamine Degradation; ; Proteinogenic Amino Acid Biosynthesis; Carboxylate Degradation; Amino Acid Biosynthesis; Proteinogenic Amino Acid Degradation; Amino Acid Degradation; Metabolic Clusters; Generation of Precursor Metabolite and Energy; Degradation/Utilization/Assimilation

Contained in: L-glutamate biosynthesis II; L-glutamate degradation X; L-alanine degradation II (to D-lactate); ethylene biosynthesis IV (engineered); GABA shunt; L-ornithine biosynthesis II; L-glutamate and L-glutamine biosynthesis; 4-aminobutanoate degradation V; L-glutamate degradation V (via hydroxyglutarate); L-alanine fermentation to propanoate and acetate; methylaspartate cycle